Organism: Candida albicans SC5314
Source: YEASTRACT+
Targets: 3 genes: 0 with DNA binding evidence, 3 with expression evidence, 0 with both
Sign: positive means that the factor raises the gene's expression

RT-PCR - wt vs TF mutant (indirect evidence; PMID 10464197). Strain SC5314. Condition: 10% fetal calf serum. Genes positively regulated (1):
HWP1

RT-PCR - wt vs TF mutant (indirect evidence; PMID 24450762). Strain SC5314. Condition: Control. Genes positively regulated (2):
GOA1, NDH51

Regulon: RBF1 regulon
Systematic name: C6_02840C_A
Product: Rbf1p
